MNXR143722: UDP-alpha-D-glucose:beta-D-gentiobiosyl-beta-D-glucosyl-crocetin beta-1,6-glucosyltransferase

Reaction: UDP + bis(beta-D-gentiobiosyl) crocetin + H(+) = UDP-alpha-D-glucose + beta-D-gentiobiosyl beta-D-glucosyl crocetin
Mass and charge balanced.
Compounds:
- UDP (MNXM1102128; chebi:58223), C9H11N2O12P2, charge -3, SMILES O=C1C=CN([C@@H]2O[C@H](COP(=O)([O-])OP(=O)([O-])[O-])[C@@H](O)[C@H]2O)C(=O)N1
- bis(beta-D-gentiobiosyl) crocetin (MNXM1364604; chebi:79068), C44H64O24, charge 0, SMILES CC(/C=C/C=C(\C)C(=O)O[C@@H]1O[C@H](CO[C@@H]2O[C@H](CO)[C@@H](O)[C@H](O)[C@H]2O)[C@@H](O)[C@H](O)[C@H]1O)=C\C=C\C=C(C)\C=C\C=C(/C)C(=O)O[C@@H]1O[C@H](CO[C@@H]2O[C@H](CO)[C@@H](O)[C@H](O)[C@H]2O)[C@@H](O)[C@H](O)[C@H]1O
- H(+) (MNXM1; mnx:PROTON), H, charge 1, SMILES [H+]
- UDP-alpha-D-glucose (MNXM1364019; chebi:58885), C15H22N2O17P2, charge -2, SMILES O=C1C=CN([C@@H]2O[C@H](COP(=O)([O-])OP(=O)([O-])O[C@H]3O[C@H](CO)[C@@H](O)[C@H](O)[C@H]3O)[C@@H](O)[C@H]2O)C(=O)N1
- beta-D-gentiobiosyl beta-D-glucosyl crocetin (MNXM3929; chebi:62771), C38H54O19, charge 0, SMILES CC(/C=C/C=C(\C)C(=O)O[C@@H]1O[C@H](CO)[C@@H](O)[C@H](O)[C@H]1O)=C\C=C\C=C(C)\C=C\C=C(/C)C(=O)O[C@@H]1O[C@H](CO[C@@H]2O[C@H](CO)[C@@H](O)[C@H](O)[C@H]2O)[C@@H](O)[C@H](O)[C@H]1O
EC numbers: 2.4.1.-; 2.4.1.330 (beta-D-glucosyl crocetin beta-1,6-glucosyltransferase)

The same reaction in each source database:
- KEGG R10990 (UDP-alpha-D-glucose:beta-D-gentiobiosyl-beta-D-glucosyl-crocetin beta-1,6-glucosyltransferase): UDP-glucose + trans-Crocetin (beta-D-glucosyl) (beta-D-gentibiosyl) ester <=> UDP + Crocin
- MetaCyc RXN-8476: UDP-alpha-D-glucose + crocin-2 => crocin-1 + UDP + H+
- Rhea 38859: beta-D-gentiobiosyl beta-D-glucosyl crocetin + UDP-alpha-D-glucose = bis(beta-D-gentiobiosyl) crocetin + UDP + H(+)
- ModelSEED rxn24952 (RXN-8476.c): trans-Crocetin (beta-D-glucosyl) (beta-D-gentibiosyl) ester + UDP-GLUCOSE = UDP + Crocin
- ModelSEED rxn37359 (RXN-8476.c.metaexp.CPD-12575): UDP-glucose + trans-Crocetin (beta-D-glucosyl) (beta-D-gentibiosyl) ester = UDP + Crocin
